cyfluthrin
Chrysemys picta, Comparative Toxicogenomics Database, MeSH C052570

Interactions in context:
- cyfluthrin binds to and results in increased activity of ESR1 protein (PMID 33049310)
